Organism: Escherichia coli (strain K12 / DH10B)

Member: Uronate isomerase, gene uxaC (ECDH10B_3268), UniProt B1XG96, EC 5.3.1.12
  D-glucuronate = D-fructuronate [RHEA:13049]
  aldehydo-D-galacturonate = keto-D-tagaturonate [RHEA:27702]
  Evidence for the pathway: by sequence model

Pathway: pentose and glucuronate interconversion (carbohydrate metabolism) in Escherichia coli (strain K12 / DH10B).
